Organism: Mus musculus
Source: miRTarBase
Content: experimentally tested microRNA to target interactions; genes are those of the organism named

Weak evidence from HITS-CLIP聽, PMID 24038734 (1):
Vmp1

microRNA: hsa-miR-4690-3p
